Pathway figure: Emerging evidence regarding the anti-cancer features of novel lipid-lowering treatments, including CETP inhibitors, bempedoic acid, and PCSK9 inhibitors
Paper: The Pleiotropic Effects of Lipid-Modifying Interventions: Exploring Traditional and Emerging Hypolipidemic Therapies. Dimitris Kounatidis, et al. Metabolites. 2024 Jul;14(7). PMC11278853, F2
Candidate Homo sapiens genes, from OCR of the figure and alias matching: CETP, AXIN2, CCND1, PCSK9, XIAP, BAX, ACLY

Caption: Emerging evidence regarding the anti-cancer features of novel lipid-lowering treatments, including CETP inhibitors, bempedoic acid, and PCSK9 inhibitors. (A). CETP inhibitors may confer anti-cancer effects by inhibiting the Wnt/β-Catenin signaling pathway and activating the JNK signaling pathway. The activation of JNK by CETP inhibition exhibits apoptotic activity, resulting in diminished tumorigenesis. Additionally, CETP inhibition may reduce tumorigenesis by dampening the activation of Wnt/β-Catenin. Specifically, CETP silencing has been associated with decreased activation of luciferase, reduced levels of the phosphorylated form of β-catenin (p-β-catenin (Ser675)), and lower levels of target genes involved in Wnt signaling, including axin2, cyclin D1, c-myc, and survivin. (B). Bempedoic acid has been suggested to possess anti-malignant properties through its ability to inhibit ACLY. SREBP1 promotes ACLY transcription, while the phosphorylation of Akt—mediated by both growth factors and glucose abundance—facilitates the enzyme’s acetylation and stabilization. ACLY activation leads to citrate deprivation, resulting in reduced tumorigenesis by enhancing the activation of the PI3K/Akt pathway. Interestingly, citrate deprivation is also linked to increased activity of regulatory enzymes in glycolysis, specifically PFK1 and PFK2. (C). PCSK9 silencing may exhibit anti-cancer properties by either reducing tumor cell proliferation or enhancing cancer cell apoptosis. PCSK9 inhibitors can facilitate apoptosis by increasing the activation of caspase-3 and downregulating anti-apoptotic proteins such as p-Akt and XIAP. Furthermore, PCSK9 inhibition may promote tumor cell apoptosis by interfering with mitochondrial signaling pathways. This interference is associated with an increased Bax/Bcl-2 ratio, leading to the elevated release of cytochrome-c. Abbreviations: ACLY, ATP citrate lyase; Akt, protein kinase B; BA, bempedoic acid; Bax, Bcl-2-associated X-protein; Bcl-2, B cell lymphoma-2; CETPi, cholesteryl ester transfer protein inhibitors; c-myc, cellular myc transcription factor; cyt-c, cytochrome-c; JNK, Jun N-terminal kinase; p-Akt, phosphorylated-Akt; PCSK9 i, proprotein convertase subtilisin/kexin type 9 inhibitor; PFK, phosphofructokinase; PI3K, phosphatidylinositol-3 kinase; SREBP1, sterol regulatory element-binding protein-1; Wnt, wingless-type MMTV integration site family; XIAP, X-linked inhibitor of apoptosis protein. Created with www.BioRender.com. (assessed on 14 July 2024)
